# 2'-hydroxy-2,3-dihydrodaidzein:NADP+ 2-oxidoreductase
KEGG reaction R03962

## Equation
2'-Hydroxydihydrodaidzein + NADP+ <=> 2'-Hydroxydaidzein + NADPH + H+

## Compounds
- NADPH (C00005, C21H30N7O17P3)
- NADP+ (C00006, C21H29N7O17P3)
- H+ (C00080, H)
- 2'-Hydroxydaidzein (C02495, C15H10O5)
- 2'-Hydroxydihydrodaidzein (C03567, C15H12O5)

## Substrate-product pairs
- NADPH / NADP+ (RC00001)
- 2'-Hydroxydaidzein / 2'-Hydroxydihydrodaidzein (RC00805)

## Pathways
- Isoflavonoid biosynthesis (map00943)
- Biosynthesis of secondary metabolites (map01110)

## Enzymes
- 2'-hydroxydaidzein reductase (EC 1.3.1.51)

## Cross-references
- RHEA: 17148
